Idiopathic Pulmonary Fibrosis: Aberrant Recapitulation of Developmental Programs?
Idiopathic Pulmonary Fibrosis: Aberrant Recapitulation of Developmental Programs?. Moisés Selman, et al. PLoS Med. 2008 Mar;5(3):e62. PMC2265304, Figure 1

In IPF lungs, TGF-β3, gremlin, and LEF-1 are up-regulated, while BMP-2 is down-regulated. Dysregulation of TGF-β/BMP pathway induces a fibrotic phenotype. EMT, so important in development, is likely to represent one possible response of the alveolar epithelial cell facing sustained injury. Increased expression of BMPs may not only antagonize TGF-β-induced EMT, enhancing re-epithelialization, but also may cause the opposite process, mesenchymal-to-epithelial transition (MET).

Possible Homo sapiens genes, matched automatically to the figure's text: SMAD2, SMAD1, SMAD5, SMAD3, SMAD4
